C1orf94: innate immunity interactions
Curated in InnateDB. Organism: Homo sapiens.

- ACTN3 interacts with C1orf94 (physical association). two hybrid, PMID 25416956
- AES interacts with C1orf94 (physical association). two hybrid, PMID 25416956